Protoporphyrin-IX biosynthesis in Pelodictyon phaeoclathratiforme (strain DSM 5477 / BU-1)

Class: Porphyrin-containing compound metabolism

Sub-pathway: 5-aminolevulinate from L-glutamyl-tRNA(Glu)
Step 1 of 2: Glutamyl-tRNA reductase, gene hemA (Ppha_0951), UniProt B4SFI3, EC 1.2.1.70
  (S)-4-amino-5-oxopentanoate + tRNA(Glu) + NADP(+) = L-glutamyl-tRNA(Glu) + NADPH + H(+) [RHEA:12344]
  Function: Catalyzes the NADPH-dependent reduction of glutamyl-tRNA(Glu) to glutamate 1-semialdehyde (GSA).
  Evidence for the pathway: by sequence model
Step 2 of 2: Glutamate-1-semialdehyde 2,1-aminomutase, gene hemL (Ppha_2800), UniProt B4SGW1, EC 5.4.3.8
  (S)-4-amino-5-oxopentanoate = 5-aminolevulinate [RHEA:14265]
  Cofactors: pyridoxal 5'-phosphate
  Location: Cytoplasm
  Evidence for the pathway: by sequence model

Sub-pathway: coproporphyrinogen-III from 5-aminolevulinate
Step 2 of 4: Porphobilinogen deaminase, gene hemC (Ppha_0950), UniProt B4SFI2, EC 2.5.1.61
  4 porphobilinogen + H2O = hydroxymethylbilane + 4 NH4(+) [RHEA:13185]
  Cofactors: dipyrromethane
  Evidence for the pathway: by sequence model
Step 4 of 4: Uroporphyrinogen decarboxylase, gene hemE (Ppha_2714), UniProt B4SGD6, EC 4.1.1.37
  uroporphyrinogen III + 4 H(+) = coproporphyrinogen III + 4 CO2 [RHEA:19865]
  Location: Cytoplasm
  Function: Catalyzes the decarboxylation of four acetate groups of uroporphyrinogen-III to yield coproporphyrinogen-III.
  Evidence for the pathway: by sequence model
